Pathway figure: Bioinformatics Method Was Used to Analyze the Highly Expressed Gene FAM83A of Breast Cancer in Young Women
Paper: Bioinformatics Method Was Used to Analyze the Highly Expressed Gene FAM83A of Breast Cancer in Young Women. Yongzhe Tang, et al. Appl Bionics Biomech. 2022;2022:5358030. PMC8983250, F1

Caption: GO function analysis and KEGG pathway analysis of differentially expressed genes associated with overall survival. KEGG pathway analysis revealed these bases because of participating in cell cycle, human T cell leukemia virus 1 sense.
